Pathway: peptidoglycan biosynthesis
Organism: Streptococcus dysgalactiae

Class: Cell wall biogenesis

Member: Immunity factor ScrI, gene scrI, UniProt A0ABU0AAS8, EC 2.3.2.-
  Function: Essential for effective immunity against the murein hydrolase ScrM during competence (PubMed:40156435). It modulates the cell envelope of susceptible bacteria in such a way that ScrM no longer can bind properly to the cell surface, which is essential for its lytic activity (PubMed:40156435). ScrI acts by incorporating Thr in place of Ala into the interpeptide bridges of peptidoglycan, which in turn prevents ScrM binding to midcell, thereby protecting the cells from self-lysis during competence (PubMed:40156435).
  Evidence for the pathway: curator inference (PMID:40156435)
